Seed development (part 1 of 2)
Organism: Oryza sativa. WikiPathways WP2199.
Classified as: signaling pathway; obsolete plant cell

The network features protein-protein interactions related to seed development in rice. Co-expression information for some genes known to be important for seed development is also shown. 
The Gene Basket contains a few genes/proteins that are known to be important for the process but for which interactions were unknown or intentionally left out when the network was created.
Please go ahead and move them into the network if you find the correct interacting partner(s).

Steps of the pathway (the order is not curated; it follows the arrows of the diagram):
1. EIL1 (EIL1B) leads to ACO1
2. EIL1 (EIL1B) leads to EBP89
3. Wx1 (WAXY) leads to GF14F
4. GF14F leads to OSE2 (BZIP12)
5. GF14F leads to GF14A
6. GF14F leads to TRAB1
7. GF14F leads to (USP1, GluA-1 (GLUA1), ATP synthase, LOC_Os04g53350)
8. GF14F leads to PUL
9. GF14A -- ZIP-1a
10. GF14A leads to (Ser/thr PK, LOC_Os03g43910 (LO9-177), Ring Finger)
11. ZIP-1a -- GF14c
12. GF14c leads to (Dynamin, EPSPS1, GTP cyclohydrolase, RBCL, PIP5K, ALDP, RCAA1, PSI-D, PSII-OEP33)
13. GF14c leads to Plasma membrane ATPase (Os04g0656100)
14. GF14c leads to vATP synthase C
15. GF14c leads to FBK21
16. GF14c leads to LOC_Os06g39906
17. GF14c leads to Lea3 (LEA19)
18. TRAB1 leads to OsEM (EMP1)
19. TRAB1 -- PPR bZIP
20. TRAB1 -- AREB
21. TRAB1 -- REB (RISBZ2)
22. TRAB1 leads to Wsi18 (LEA14)
23. TRAB1 leads to Lea3 (LEA19)
24. PPR bZIP leads to CCT/B-box zinc finger
25. PUL -- SBEIIb
26. SBEIIb -- Wx1 (WAXY)
27. SBEIIb -- APL2 (AGPL2)
28. SBEIIb -- ISA1
29. SBEIIb -- SSII-3
30. Wx1 (WAXY) leads to GF14b
31. Wx1 (WAXY) leads to SCP40
32. Wx1 (WAXY) leads to MPK5
33. Wx1 (WAXY) leads to RAD6
34. Wx1 (WAXY) -- PUL
35. GF14b leads to HOX6
36. GF14b leads to VP2-like
37. GF14b leads to Mald1-AP
38. GF14b -- ZIP-1a
39. APL2 (AGPL2) -- Wx1 (WAXY)
40. APL2 (AGPL2) -- PUL
41. ISA1 -- Wx1 (WAXY)
42. ISA1 -- APL2 (AGPL2)
43. ISA1 -- SSII-3
44. ISA1 -- PUL
45. ISA1 -- ISA2
46. SSII-3 -- Wx1 (WAXY)
47. SSII-3 -- APL2 (AGPL2)
48. SSII-3 -- PUL
49. ISA2 -- APL2 (AGPL2)
50. ISA2 -- ISA1
51. ISA2 -- SSII-3
52. DAD1 leads to (PHT4;3, EXPB2)
53. DAD1 leads to Plasma membrane ATPase (Os04g0656100)
54. SCR-like leads to GF14F
55. SCR-like leads to (Cyp2, Mitrochondrial carrier, E3-Ubi Ligase, Serine protease)
56. NAC2 leads to Mald1-AP
57. NAC2 leads to HSP40
58. HSP40 leads to RUBQ1
59. HSP40 -- PCNA (Os02g0805200)
60. PCNA (Os02g0805200) leads to RUBQ1
61. PCNA (Os02g0805200) leads to RPS20
62. MADS 15 (MADS15) leads to MADS7/45
63. MADS 15 (MADS15) leads to MADS1
64. MADS7/45 <-> MADS 3 (MADS3)
65. MADS7/45 leads to (MADS 18 (MADS18), MADS 15 (MADS15))
66. MADS7/45 leads to (MADS47, MADS1, MADS56, MADS5)
67. MADS7/45 <-> MADS 6 (MADS6)
68. MADS 3 (MADS3) leads to LOC_Os04g57020
69. MADS 3 (MADS3) leads to MADS 8 (MADS8)
70. (MADS 18 (MADS18), MADS 15 (MADS15)) leads to Centromere protein
71. MADS 6 (MADS6) leads to (MADS7/45, MADS 8 (MADS8), MADS 22 (MADS22))
72. MADS 6 (MADS6) leads to (MADS 18 (MADS18), MADS 15 (MADS15))
73. MADS 6 (MADS6) leads to MADS1
74. MADS 6 (MADS6) <-> MADS 14 (MADS14)
75. MADS 6 (MADS6) leads to (PROLM26, MADS 57 (MADS57))
76. MADS 14 (MADS14) leads to (MADS7/45, MADS 8 (MADS8), MADS 22 (MADS22))
77. MADS 14 (MADS14) <-> (MADS7/45, MADS 8 (MADS8), MADS 22 (MADS22))
78. MADS 14 (MADS14) leads to (MADS47, MADS1, MADS56, MADS5)
79. MADS 14 (MADS14) leads to MADS1
80. MADS 14 (MADS14) leads to HOX 22 (HOX22)
81. VP1 leads to GF14b
82. VP1 leads to VP2-like
83. VP1 leads to GF14A
84. VP1 leads to GF14c
85. VP1 leads to Sdr4
86. VP1 leads to OsEM (EMP1)
87. VP1 -- ABI5
88. VP1 leads to TRAB1
89. VP1 leads to Lea3 (LEA19)
90. VP1 leads to Wsi18 (LEA14)
91. MADS5 leads to GF14b
92. MADS5 leads to Mald1-AP
93. MADS5 leads to MADS13
94. MADS5 leads to MADS17
95. MADS5 leads to MADS 14 (MADS14)
96. DOF ZF (DOF4) leads to Photosystem I RC subunit
97. DOF ZF (DOF4) leads to THF1
98. DOF ZF (DOF4) leads to Permease
99. MADS56 leads to MADS7/45
100. S-REP (DOF1) leads to VP2-like
101. S-REP (DOF1) leads to psbC
102. S-REP (DOF1) leads to LOC_Os03g07360
103. S-REP (DOF1) leads to NAC075
104. LOC_Os03g07360 leads to DIP1
105. LOC_Os03g07360 leads to (ZF-like, Thioredoxin-like, GF14-e (GF14E), Importin alpha-1a (Os01g0253300), GLN1-1)
106. LOC_Os03g07360 leads to THF1
107. DIP1 leads to MADS7/45
108. NAC075 leads to HDS1 (ISPG)
109. Smt1-1 leads to NADPH G-3-P dh
110. Smt1-1 leads to PSRR-L (PHR2)
111. AHOX leads to THF1
112. AHOX leads to NADPH G-3-P dh
113. AHOX leads to PHD zf
114. AHOX leads to Myosin like
115. AHOX leads to Luc7-like 2
116. AHOX leads to HMG1
117. RUBQ1 -- BEI (SBE1)
118. BEI (SBE1) -- SSIIIb
119. BEI (SBE1) -- APL3 (AGPL1)
120. BEI (SBE1) -- DAHPS1
121. SSIIIb -- GBSSII
122. GBSSII -- SSII-2
123. SSII-2 -- SSIIIb
124. SSII-2 -- BEI (SBE1)
125. BEI (SBE1) -- GBSSII
126. APL3 (AGPL1) -- GBSSII
127. MCM2 -- CSN5
128. CSN5 -- PCNA (Os02g0805200)
129. ZOS1-15 leads to Lea3 (LEA19)
130. RAV1-like (Os01g0693400) leads to GLUB4
131. RAV1-like (Os01g0693400) leads to (Fructose-6-phosphate 1-phosphotransferase, U2 snRNP (U2AF65A), LOC_Os10g40260)
132. GLUB4 -- BEI (SBE1)
133. BEI (SBE1) -- Wx1 (WAXY)
134. BEI (SBE1) -- PPDKB (PPDK1)
135. BEI (SBE1) -- (APL2 (AGPL2), APS1 (AGPS1), APL1 (AGPL3))
136. BEI (SBE1) -- APS2a (AGPS2)
137. BEI (SBE1) -- ISA3
138. BEI (SBE1) -- ISA1
139. BEI (SBE1) -- SBEIIb
140. BEI (SBE1) -- SSII-3
141. BEI (SBE1) -- PUL
142. BEI (SBE1) -- ISA2
143. BEI (SBE1) -- LEA 14-A
144. BEI (SBE1) -- BBTI4
145. BEI (SBE1) -- OsCCP
146. BEI (SBE1) -- LOC_Os01g14110
147. BEI (SBE1) -- Complex 1L
148. APS2a (AGPS2) -- APL3 (AGPL1)
149. APS2a (AGPS2) -- SSIVb
150. SSIVb -- PHOH
151. SSIVb -- APL3 (AGPL1)
152. PHOH -- SSIIIb
153. PHOH -- DPE2
154. PHOH -- SBEIIa
155. PHOH -- GBSSII
156. PHOH -- APL3 (AGPL1)
157. DPE2 -- SSII-2
158. DPE2 -- SSIIIb
159. SBEIIa -- GBSSII
160. SBEIIa -- APL3 (AGPL1)
161. SBEIIa -- SSI (SS1)
162. SSI (SS1) -- PUL
163. SSI (SS1) -- BEI (SBE1)
164. ISA3 -- PHOL
165. ISA3 -- PUL
166. PHOL -- SBEIIa
167. PHOL -- SSI (SS1)
168. PHOL -- APL2 (AGPL2)
169. PHOL -- ISA1
170. PHOL -- SSIIIa/ Flo5
171. PHOL -- SSIVb
172. PHOL -- PUL
173. PHOL -- BEI (SBE1)
174. SSIIIa/ Flo5 -- PHOH
175. SSIIIa/ Flo5 -- SSI (SS1)
176. SSIIIa/ Flo5 -- PUL
177. SSIIIa/ Flo5 -- BEI (SBE1)
178. IDEF1 leads to OsEM (EMP1)
179. IDEF1 leads to YSL2
180. IDEF1 leads to (NAS2, DMAS1, NAS1, YSL15)
181. IDEF1 leads to IRT1
182. IDEF1 leads to IRO2
183. IRO2 leads to (IDI2, NAAT1, MTN, ARD2, NAS2, DEP (Os11g0484000), DMAS1, NAS1, IDI4, APT1, YSL15, FDH (Os02g0815500))
184. IRO2 leads to NAC4
185. IRO2 leads to AP2 domain
186. CRINKLY4 leads to GLUB4
187. CRINKLY4 leads to SAP11
188. Pr1b leads to GluA-1 (GLUA1)
189. Pr1b leads to (PROLM26, SSA2 (Os03g0766100), PROLM28 (Os12g0269200))
190. GluA-1 (GLUA1) -- BEI (SBE1)
191. DUF630 (REL2) leads to GF14A
192. DUF630 (REL2) leads to LOC_Os12g37570
193. DUF630 (REL2) leads to GluA-1 (GLUA1)
194. DUF630 (REL2) leads to PGI-a
195. DUF630 (REL2) leads to HMG1
196. DUF630 (REL2) leads to bhlh113
197. DUF630 (REL2) leads to Acyl carrier
198. IDEF2 -- IRO2
199. (IDEF2, IRO2) leads to (IAA amidohydrolase (ILL3), IDS1/ MT4A, CACTA, En/Spm, prx61, YSL2, RALF24, Ubi, DREB1B)
200. RIR 1b leads to GLUB4
201. NAC5 (NAC071) leads to Lea3 (LEA19)
202. NAC5 (NAC071) -- SNAC2 (NAC048)
203. NAC5 (NAC071) leads to PUP2 (ENODL18)
204. SNAC2 (NAC048) leads to Lea3 (LEA19)
205. NAC5 (NAC071) -- SNAC1 (NAC002)
206. Gal1 (Os10g0493600) leads to Ubiquitin proteinase
207. Gal1 (Os10g0493600) leads to Disease resistance-like
208. Gal1 (Os10g0493600) leads to GluB-1A (GluB1-A)
209. GluB-1A (GluB1-A) -- BEI (SBE1)
210. RISBZ1 leads to GluA-1 (GLUA1)
211. RISBZ1 leads to SSA2 (Os03g0766100)
212. RISBZ1 leads to OsLKR
213. RISBZ1 leads to GluB-1A (GluB1-A)
214. RISBZ1 leads to PROLM 24
215. RISBZ1 leads to PPROL 14 E (PROLM7)
216. RISBZ1 leads to GluA-3 (GLUA3)
217. RISBZ1 inhibits GluC (GLUD1)
218. RISBZ1 leads to GluA-2 (GLUA2)
219. RISBZ1 leads to CR4
220. RISBZ1 leads to SSA1 (Os05g0499100)
221. RISBZ1 leads to DEK1
222. RISBZ1 leads to SAL1 (CHMP1)
223. RISBZ1 inhibits PPDKB (PPDK1)
224. RISBZ1 leads to RAG-1
225. RISBZ1 inhibits APS2a (AGPS2)
226. RISBZ1 inhibits APL2 (AGPL2)
227. GluA-3 (GLUA3) -- BEI (SBE1)
228. GluA-2 (GLUA2) -- BEI (SBE1)
229. PP2A2 leads to HSP40
230. PP2A2 leads to TAP46
231. PP2A2 leads to VDAC5
232. PP2A2 leads to GluB-1A (GluB1-A)
233. PP2A2 leads to OsPRP1
234. PP2A2 leads to APRL3
235. PP2A2 leads to Anthranilate Phosphoribosyltransferase
236. PP2A2 -- PP2A-3 (PP2A3)
237. PP2A-3 (PP2A3) -- PP2A1
238. PP2A-3 (PP2A3) leads to OsAK
239. PP2A-3 (PP2A3) leads to C3H1 (Os01g0174600)
240. PP2A-3 (PP2A3) leads to msrB-1 (MSRB5)
241. PP2A-3 (PP2A3) leads to HDS1 (ISPG)
242. PP2A1 leads to EF-1-g (Os02g0220500)
243. GP-alpha-1 (GPA1) leads to GB2 (Os03g0793700)
244. GP-alpha-1 (GPA1) leads to RACK1A
245. GB2 (Os03g0793700) -- BEI (SBE1)
246. RACK1A -- Rac1 complex (HSP90 (HSP81-3):HSP70:SGT1:RAR1:RAC (RAC1) complex)
247. RACK1A leads to RAC (RAC1) (Transcriptionally regulate each other)
248. RACK1A -- RAR1
249. RACK1A -- SGT1
250. RAC (RAC1) leads to RACK1A (Transcriptionally regulate each other)
251. RAC (RAC1) leads to RAR1
252. RAC (RAC1) -- HSP90 (HSP81-3)
253. RAC (RAC1) leads to SGT1
254. RAR1 -- HSP90 (HSP81-3)
255. RAR1 -- SGT1
256. HSP90 (HSP81-3) -- HSP70
257. HSP90 (HSP81-3) -- SGT1
258. HSP70 -- SGT1
259. SGT1 -- RAD6
260. SGT1 leads to (OsIAA13, RIC1, Fibrillin (PAP2), HRGP, Delta-COP (Os01g0833700), LOC_Os04g41910)
261. SGT1 leads to PRP1
262. SGT1 <-> SGT1
263. SGT1 leads to ERG3
264. ERG3 leads to (LOC_Os09g38090, HAD-like, UOS1, Pectinesterase, AP-1gamma-1, LOC_Os10g30450, LOC_Os05g06330, bip110, AOXDH, PPDKB (PPDK1), Oligopeptide transporter 3, RPK-TMK1 precursor)
265. EF-1-d2 (Os03g0406200) leads to Phosphotyrosine
266. EF-1-d2 (Os03g0406200) leads to EF-1-g (Os02g0220500)
267. EF-1-d2 (Os03g0406200) leads to EF-1-g3 (Os06g0571400)
268. Phospholipase C -- RACK1A
269. PIT leads to RAC (RAC1)
270. MAPK2 (MPK3) leads to Oryzain alpha Protease (Os04g0650000)
271. MAPK2 (MPK3) leads to CML18
272. MAPK2 (MPK3) leads to LOC_Os05g50190
273. MAPK2 (MPK3) leads to Keto acyl CoA thiolase
274. MAPK2 (MPK3) leads to OsAK
275. RPBF (DOF3) leads to GluA-1 (GLUA1)
276. RPBF (DOF3) leads to SSA2 (Os03g0766100)
277. RPBF (DOF3) leads to OsLKR
278. RPBF (DOF3) leads to GluB-1A (GluB1-A)
279. RPBF (DOF3) leads to PROLM 24
280. RPBF (DOF3) leads to PPROL 14 E (PROLM7)
281. RPBF (DOF3) leads to GluA-3 (GLUA3)
282. RPBF (DOF3) leads to GluC (GLUD1)
283. RPBF (DOF3) leads to GluA-2 (GLUA2)
284. RPBF (DOF3) leads to CR4
285. RPBF (DOF3) leads to SSA1 (Os05g0499100)
286. RPBF (DOF3) leads to DEK1
287. RPBF (DOF3) leads to SAL1 (CHMP1)
288. RPBF (DOF3) leads to PPDKB (PPDK1)
289. RPBF (DOF3) -- RAG-1
290. RAC (RAC1) inhibits MT2b (MT2C)
291. RAC (RAC1) -- HSP70
292. EF-1-d1 (Os07g0614500) leads to EF-1-g (Os02g0220500)
293. EF-1-d1 (Os07g0614500) leads to EF-1-g3 (Os06g0571400)
294. Oryzain gamma Protease (Os09g0442300) leads to Phosphotyrosine
295. Ser/thr PK leads to EF-1-g (Os02g0220500)
296. Ser/thr PK leads to Pto kinase Interactor 1
297. Ser/thr PK leads to TPR-PK
298. Ser/thr PK leads to (BTB-TAZ, LOC_Os06g14190, LOC_Os03g55130)
299. DPK4 leads to Pto kinase Interactor 1
300. MADS 16 (MADS16) leads to (Myosin like, LOC_Os01g12080, Male sterility protein, bZIP, Phragmoplast kinase (KIN12A), MADS-box IL, MADS 2 (MADS2))
301. Ring ZF leads to PRP1
302. Ring ZF leads to ATP synthetase a
303. SBEIIa -- SSIIIb
304. APS2a (AGPS2) -- APL2 (AGPL2)
305. DU1 inhibits Wx1 (WAXY)
306. DU1 leads to SBEIIa
307. DU1 leads to (APL2 (AGPL2), APS1 (AGPS1), APL1 (AGPL3))
308. DU1 inhibits SBEIIb
309. DU1 inhibits (SSIIIa/ Flo5, SSII-3, SSIVb)
310. Sci2 -- WRKY 55
311. RSR1 inhibits Wx1 (WAXY) (dashed line)
312. RSR1 inhibits APL1 (AGPL3) (dashed line)
313. RSR1 inhibits ISA1 (dashed line)
314. RSR1 inhibits SBEIIb (dashed line)
315. RSR1 inhibits SSII-3 (dashed line)
316. RSR1 inhibits SSIIIa/ Flo5 (dashed line)
317. RSR1 inhibits PUL (dashed line)
318. RSR1 inhibits ISA2 (dashed line)
319. APL1 (AGPL3) -- PHOL
320. APL1 (AGPL3) -- APS2a
321. APL1 (AGPL3) -- ISA3
322. APL1 (AGPL3) -- ISA2
323. APS2a -- SBEIIa
324. APS2a -- SSI (SS1)
325. IAA9 -- IAA1
326. IAA1 <-> IAA1
327. WRKY 51 -- WRKY 71
328. WRKY 71 -- Amy2A (Interaction between WRKY 51 and 71 enhances the binding affinity of WRKY71 to the Amy32b promoter)
329. GAMYB leads to Amy2A
330. WRKY 55 -- IAA4
331. WRKY 55 -- CRL1
332. WRKY 55 -- PBZ1
333. IAA4 -- IAA1
334. KRP3 -- CycD2-2
335. KRP3 -- CycA1-1
336. KRP3 inhibits CDKA-1
337. KRP3 inhibits CDKA-2
338. ARF1 (ARF23) -- IAA1
339. ISA2 -- SSI (SS1)
340. ISA2 -- APS1 (AGPS1)
341. ISA2 -- PHOL
342. ISA2 -- SSIIIa/ Flo5
343. ISA2 -- PUL
344. APS1 (AGPS1) -- Wx1 (WAXY)
345. APS1 (AGPS1) -- GBSSII
346. APS1 (AGPS1) -- APL3 (AGPL1)
347. APS1 (AGPS1) -- SSI (SS1)
348. APS1 (AGPS1) -- PHOL
349. APS1 (AGPS1) -- ISA1
350. APS1 (AGPS1) -- SSIIIa/ Flo5
351. TUBB3 -- BEI (SBE1)
352. RCD1-L -- BEI (SBE1)
353. EXPB4 -- BEI (SBE1)
354. beta-1,3-Glucanase -- BEI (SBE1)
355. KOB1 -- BEI (SBE1)
356. AOPBP-L leads to DIP1
357. AOPBP-L <-> AOPBP-L
358. AOPBP-L leads to psbC
359. AOPBP-L leads to LOC_Os03g07360
360. AOPBP-L leads to (bHLH60, GB2 (Os03g0793700), PROLM26, LOC_Os03g56940, PROLM28 (Os12g0269200))
361. PP2A-B leads to GF14F
362. PP2A-B leads to 2-d-3-D phosphooctonate aldolase
363. PP2A-B leads to Pyrrolidone-Carboxylpeptidase
364. PP2A-B leads to eif(iso)4g (Os04g0499300)
365. PP2A-B <-> PP2A-B
366. PP2A-B leads to THF1
367. PP2A-B leads to TAP46
368. Stress-related protein leads to (grpA3, FERTILLIN, bip129, ADP ribosylation GTPase, VIP1-like, NADPH G-3-P dh, TATC)
369. Stress-related protein leads to LOC_Os03g07360
370. Stress-related protein <-> Stress-related protein
371. Stress-related protein leads to GLUB4
372. Stress-related protein leads to GluA-1 (GLUA1)
373. Stress-related protein leads to HMG1
374. Stress-related protein leads to GluB-1A (GluB1-A)
375. Shaggy kinase leads to LOC_Os03g50390
376. Shaggy kinase leads to GluA-1 (GLUA1)
377. Shaggy kinase leads to LOC_Os03g03860
378. Shaggy kinase <-> Shaggy kinase
379. Shaggy kinase leads to PRP1
380. bZIP <-> bZIP

Also drawn, without a connecting line: MADS 57 (MADS57); AP37; FBL60; SIP2 (ARD1); UGP1; SPP1; RA; Amy1A (AMY1.1); Bam 1; Jasmonate-induced protein; RB; FBO10 (Os11g0547000); SPP2; UGP2; CPL1; Amy3A (AMY1.2); Bam 2; Sub9; Pumilio; SPS-Hv (SPS2); CycB1;1 (CYCB1-1); UGP; NB-ARC domain protein; SET domain protein; Bam 3; Amy4A; CKX2/ Gn1a; MLA10; PHD Zn-finger; SPS-Zm; SUT1; Ghd7; Vin1; Bam 4; ferroportin1 (Os06g0560000); CYP450; SPS-O spp (SPS4); GW2; SUT2; TLR31 (Os02g0774100); OsFBX237; Bam 5 (BAMY1); Vin 2; CIN2; Ankyrin-like protein; LOC_Os08g04580; SUT3; SPS-So (SPS3); CIN1; INV2; Bam 6; Flavin containing monooxygenase 3-like; CIN3; SUT4; Phosphoglucomutase (Os05g0555600); PGI-b (Os06g0256500); BTB/POZ; CIN4; INV3 (NIN3); Bam 7 (BAMY2); SUT5; CIN5; Flavin-containing monooxygenase (KIN14B); BT1-1; TyrK; CIN7; SuSy4 (SUS4); PPDKA (PPDK2); Hydrolase; GABA permease; Bam 8; BT1-2; flavanone 3-hydroxylase (2ODD19); phosphomannomutase; BEIII; GPT1; Bam 9; SuSy5 (SUS6); GPT-A; TRNA endonuclease; Kinesin; BADH2; GPT2-3; taxane 10-beta-hydroxylase; Retrotransposon; Bam 10; SuSy6 (SUS5); GPT2-B; double-stranded beta-helix domain; DUF151 (BBD1); LPLA; LOC_Os02g53890; beta-fructofuranosidase (NIN1); GDSL-like Lipase; LOC_Os01g62740; JA cmtr; SAM cmtr; SPK (CPK23); DPE1; SWEET3a; GlyH; ALDH7; DUF584; CTR1-like; UDP-glucosyl transferase; Integrase; NAC 10; Terpene cyclases; LTPL109; ENOD93-1; Isocitrate lyase (ICL); Rab21; Sci2

Gene products (426): HOX22, Dynamin, ILL3, HSP40, bHLH60, MADS18, PPDK1, 2-d-3-D phosphooctonate aldolase, Os03g0793700, BTB/POZ, LOC_Os06g39906, NB-ARC domain protein, ZF-like, grpA3, EXPB4, Bam 4, Pyrrolidone-Carboxylpeptidase, SPS4, IAA4, Cyp2, BAMY2, Thioredoxin-like, Shaggy kinase, Pto kinase Interactor 1, LOC_Os09g38090, Os02g0805200, GDSL-like Lipase, PP2A3, TRNA endonuclease, SSIVb, UDP-glucosyl transferase, WRKY 51, RSR1, RAD6, HAD-like, Myosin like, SAM cmtr, Kinesin, SSIIIb, Os03g0406200, Keto acyl CoA thiolase, OsFBX237, ZIP-1a, Os04g0499300, Fructose-6-phosphate 1-phosphotransferase, GLUA3, Os01g0693400, LEA 14-A, GABA permease, IAA13, BZIP12, MPK3, IDI2, AP37, NAC002, MT4A, GBSSII, Ser/thr PK, LOC_Os03g50390, PRP1, INV2, Os05g0555600, EPSPS1, AGPL4, CYCD2-2, AMY1.2, TPR-PK, SPS-Zm, FERTILLIN, Disease resistance-like, bip129, KOB1, GPA1, DAHPS1, NAAT1, NAC071, SSIIIA, Amy4A, NAC2, U2AF65A, SPS3, Pr1b, GLUA2, MTN, RPS20, Phosphotyrosine, ZOS1-15, MADS7, ARD2, GAMYB, ALDH7, DOF4, WRKY 71, Complex 1L, PP2A-B, GF14A, PROLM26, MT2C, IAA1, LOC_Os01g14110, TAP46, PIT, Permease, SSII-3, SUS5, NAC 10, Sub9, REL2, CACTA, En/Spm, CDKA-2, PHT4;3, Os04g0650000, MSRB5, GTP cyclohydrolase, Ubiquitin proteinase, PP2A1, LOC_Os01g62740, BAMY1, AP2 domain, SET domain protein, UOS1, CPK23, MADS3, USP1, LOC_Os03g56940, GPT2-B, BT1-1, SPS2, LPLA, NAS2, GW2, ARF23, UGP, Os11g0484000, 2ODD19, BBTI4, HMG1, PROLM7, CIN1, ADP ribosylation GTPase, MADS6, GLUB4, SUS4, GF14E, CDKA-1, IDEF2, SUS1, LOC_Os01g12080, AMY1.4, prx61, MADS13, SWEET3A, BEIII, Pectinesterase, VIP1-like, AREB, PPDK2, PUL, CCT/B-box zinc finger, CIN3, TUBB3, ACO1, SAP11, MADS47, KRP3, DMAS1, CIN5, LOC_Os03g07360, RIC1, rbcL, CIN2, DEK1, RA, HSP81-3, GF14F, THF1, OsAK, BADH2, GPT1, SBE1, PHD zf, Male sterility protein, Os06g0571400, LOC_Os08g04580, AOPBP-L, CRL1, bZIP, CKX2, EIL1B, PHD Zn-finger, AHOX, Smt1-1, SBEIIb, Acyl carrier, PAP2, OsLKR, NAC075, VDAC5, LTPL109, NAS1, SCP40, BTB-TAZ, HRGP, YSL2, RALF24, DUF584, SUS6, IDEF1, PHR2, FBL60, CYP450, Integrase, MADS1, Hydrolase, KIN12A, WRKY 55, Bam 2, CYCA1-1, Retrotransposon, NIN1, FBK21, MADS56, HSP70, PP2A2, SUT3, taxane 10-beta-hydroxylase, ENOD93-1, Os07g0614500, DPE2, ERG3, ARD1, Os10g0493600, SGT1, Mald1-AP, GlyH, VP1, RCD1-L, IAA9, vATP synthase C, GPT2-3, OsPRP1, AMY2A, NAC048, BT1-2, Os04g0656100, IRO2, ATP synthetase a, SPP2, MADS8, SUS2, Ubi, MADS17, Os01g0174600, AGPL2, Mitrochondrial carrier, Os06g0256500, MADS22, GLUD1, ISA1, E3-Ubi Ligase, BBD1, PHOH, SUS3, Ring ZF, AGPS2, Vin1, CIN4, RB, NAC4, MADS15, ISA3, phosphomannomutase, CIN7, DAD1, double-stranded beta-helix domain, MADS16, Bam 3, IDI4, UGP2, DOF3, CHMP1, AMY1.3, PPR bZIP, TyrK, LOC_Os06g14190, AP-1gamma-1, AGPS1, GF14B, AMY1.1, RACK1A, APT1, Bam 1, HOX6, Os02g0774100, PHOL, LOC_Os10g30450, AGPL1, Sci2, psbC, beta-1,3-Glucanase, ICL, MADS57, LOC_Os05g06330, ENODL18, Os09g0442300, Os02g0220500, RISBZ1, bip110, SUT4, Flavin containing monooxygenase 3-like, GHD7, LEA14,
PGI-a, WAXY, GPT-A, MADS14, ABI5, XDH, Serine protease, VP2-like, RAR1, SUT1, KIN14B, CSN5, PROLM 24, Os01g0253300, APRL3, RAC1, LOC_Os02g08530, Anthranilate Phosphoribosyltransferase, AMY1.6, DU1, Centromere protein, PIP5K, RISBZ2, LEA19, DPK4, LOC_Os10g40260, Luc7-like 2, Jasmonate-induced protein, EMP1, SBEIIa, Ankyrin-like protein, Vin 2, Bam 10, ALDP, GLUA1, RCA, PSI-D, SSIVa, LOC_Os03g03860, PBZ1, Os03g0766100, LO9-177, MADS5, GLN1-1, MPK5, ISPG, SCR-like, TRAB1, YSL15, Os06g0560000, LOC_Os03g55130, Bam 9, Photosystem I RC subunit, SS1, EXPB2, Stress-related protein, Bam 8, Phospholipase C, SUT5, NIN3, Os01g0833700, SSII-2, Terpene cyclases, MCM2, RAB21, CML18, GF14C, UGP1, Os02g0815500, LOC_Os05g50190, LOC_Os04g41910, RIR 1b, CPL1, Os11g0547000, OsCCP, JA cmtr, ISA2, Bam 6, Os12g0269200, Pumilio, IRT1, Oligopeptide transporter 3, MADS-box IL, ATP synthase, GluB1-A, MLA10, RPK-TMK1 precursor, MADS2, LOC_Os12g37570, DIP1, EBP89, SUT2, CYCB1-1, SPP1, DOF1, bhlh113, AGPL3, CTR1-like, DREB1B, RUBQ1, NADPH G-3-P dh, Sdr4, Ring Finger, SSII-1, LOC_Os04g57020, PSII-OEP33, LOC_Os04g53350, CRINKLY4, RAG-1, CR4, Os05g0499100, TATC, DPE1, LOC_Os02g53890

Diagram labels: MADS-box; Iron Deficiency; GENE BASKET; Up-regulates; Seed Development; carbon partitioning during seed development; Go ahead! Help us move these interactors into the pathway; KEY; Hormone related; Chloroplastic/Plastidic; Activation; Up-regulation; Binding; Known to be important for seed development but no interactions found; Complex; Inhibition; Down-regulation; Category (biotic, abiotic, etc) yet to be assigned; Yeast-2-Hybrid supported bait to prey binding; Co-expression; Boxes distinguish different groups of proteins (some proteins are assigned to more than 1 group); Abiotic Stress; Similar to; Biotic Stress; Self interactions
Notes on components:
- HOX 22 (HOX22): In Cooper et al. 2003 protein sequence provided matches HOX 22, however it was named HOX6 (AF145730)
- bHLH60: Helix-loop-helix TF
- MADS 18 (MADS18): Also called MADS 28
- PPDKB (PPDK1): Involved in grain filling
- BTB/POZ: 2-keto-3-deoxy-6-phosphogluconate aldolase
- EXPB4: Beta-expansin-4
- SPS-O spp (SPS4): sucrose-phosphate synthase-Oncidium spp= named after table III on Yamakawa et al. (2007)
- Thioredoxin-like: thiol-disulphide oxidoreductase DCC
- PCNA (Os02g0805200): Proliferating cell nuclear antigen expressed strongly in the shoot apical meristem
- GDSL-like Lipase: SGNH_plant_lipase
- TRNA endonuclease: catalytic C-terminal domain containing protein
- SSIVb: Also called ALK
- WRKY 51: ABA-inducible & GA-repressible WRKY 51 by itself also represses activation of Amy2A by GAMYB
- RAD6: transcripts of both OsRad6 and OsSgt1 were found to be strongly expressed in the proliferating tissues such SAM
- SSIIIb: Also called ALK
- EF-1-d2 (Os03g0406200): Elongation factor 1 beta 2
- OsFBX237: Cdc2-related protein kinase
- GABA permease: Amino acid/polyamine transporter
- OSE2 (BZIP12): bZIP transcription factor domain containing protein
- MAPK2 (MPK3): UniProt:MAPK2, BIMK1, MAP3, MAPK5, MPK3, MSRMK2
- IDI2: Initiation factor 2 subunit family protein
- GBSSII: Also called ALK
- LOC_Os03g50390: Protein Kinase-UniProt ID
- INV2: Neutral/alkaline invertase 2 Assigned as NA-INV1 by Nemeth D and Hanumappa M (10/21/2010)
- EPSPS1: 5-Enolpyruvylshikimate-3-phosphate synthase 1
- TPR-PK: Putative protein kinase
- SPS-Zm: sucrose-phosphate synthase-Zea mays= named after table III on Yamakawa et al. (2007)
- Disease resistance-like: LIM domain-containing protein, putative, expressed
- KOB1: Probable voltage-gated potassium channel subunit beta
- GP-alpha-1 (GPA1): G-alpha protein also called GPA1/D1/GA1
- DAHPS1: 3-deoxy-D-arabino heptulosonate-7-phosphate synthase 1
- NAAT1: nicotianamine aminotransferase
- SSIIIa/ Flo5: expression diminished during grain filling at high temperatures
- SPS-So (SPS3): sucrose-phosphate synthase-Saccharum officinarum= named after table III on Yamakawa et al. (2007)
- MTN: Methylthioadenosine/S-adenosyl homocysteine nucleosidase
- ZOS1-15: Salt-stress ABA related
- MADS7/45: also called MADS 45, AGL6, M79
- ARD2: 1,2-dihydroxy-3-keto-5-methylthiopentene dioxygenase 2; Also called IDI1 and SIP2A
- GAMYB: regulates GA induction of Amy2A
- ALDH7: Needed for seed maturation and viability. Expression Patterns during Seed Development Correspond with Pigment Accumulation Patterns in Seeds Plays a role in the removal of MDA that forms during seed desiccation
- WRKY 71: ABA-inducible & GA-repressible Interaction between WRKY 51 and 71 enhances the binding affinity of WRKY71 to the Amy32b promoter WRKY 71 by itself also represses activation of Amy2A by GAMYB
- Complex 1L: Assigned as Complex 1L by Nemeth D and Hanumappa M (10/21/2010) complex 1 family protein-like (LYR family)
- PROLM26: Prolamin precursor, also called RP5
- LOC_Os01g14110: Assigned as bHLH-tf by Nemeth D and Hanumappa M (10/21/2010)
- SSII-3: expression diminished during grain filling at high temperatures
- SuSy6 (SUS5): Sucrose synthase 6
- Sub9: Amino acid transporters
- DUF630 (REL2): Symbol assigned by Nemeth D and Hanumappa M (08/19/2010)
- PHT4;3: Na+ dep inorg phosphate cotransporter
- msrB-1 (MSRB5): 2 more IDs found on Gramene. Hence called 1, 2 and 3 to differentiate. LOC_Os06g27760=msrB-2, LOC_Os05g33510=msrB-3 (D Nemeth and M Hanumappa 08/17/2010).
- GTP cyclohydrolase: GTP cyclohydrolase II/3,4-dihydroxy-2-butanone-4-phosphate synthase
- Ubiquitin proteinase: ubiquitin carboxyl-terminal hydrolase, family 1, putative, expressed
- SET domain protein: histone-lysine N-methyltransferase
- UOS1: NAD(P)-binding/Rossman fold
- SPK (CPK23): required for storage product accumulation during seed development seed-specific protein kinase
- MADS 3 (MADS3): Also called RAG
- USP1: ETFP adenine nucleotide
- GPT2-B: Assigned as GPT-B by Nemeth D and Hanumappa M (10/21/2010)
- SPS-Hv (SPS2): sucrose-phosphate synthase-Hordeum vulgare= named after table III on Yamakawa et al. (2007)
- NAS2: NA synthase gene 2
- GW2: encodes a RING protein with E3 ubiquitin ligase activity
- DEP (Os11g0484000): Haloacid dehalogenase-like hydrolase family protein
- flavanone 3-hydroxylase (2ODD19): 2-oxoglutarate (2OG) - Fe(II) oxygenase
- BBTI4: Bowman-Birk type bran trypsin inhibitor
- PPROL 14 E (PROLM7): 13 kDa Prolamin, also called PPROL 14, PPROL 4A, PPROL 7, PG5a, PROLM 8, PROLM 9, UniProt ID: Q95737
- MADS 6 (MADS6): Also called MFO1
- SuSy4 (SUS4): Sucrose synthase 4
- IDEF2: IDE-binding factor 2
- SUS1: Sucrose synthase 1
- prx61: Class III peroxidase 61
- MADS13: Also called MAF1
- PPDKA (PPDK2): Assigned as GPT-B by Nemeth D and Hanumappa M (10/21/2010)
- PUL: expression diminished during grain filling at high temperatures
- TUBB3: Tubulin beta-3 chain
- SAP11: Also called ZFP60
- MADS47: Also called MDP
- DMAS1: Deoxymugineic acid synthase1
- RA: seed coat color, endosperm color
- HSP90 (HSP81-3): Also called HSP81-2
- GF14F: G-box factor 14-3-3 f
- THF1: Inositol phosphatase
- OsAK: Adenosine kinase
- BADH2: SCENTED KERNEL 2 (fragrance) betaine-aldehyde dehydrogenase 2
- BEI (SBE1): expression diminished during grain filling at high temperatures
- EF-1-g3 (Os06g0571400): eEF-1B gamma 3
- CKX2/ Gn1a: Cytokinin oxidase/dehydrogenase 2
- AHOX: Associated with HOX family protein, expressed (UniProt Q8LN25)- Assigned as AHOX by Nemeth D and Hanumappa M (08/19/2010)
- Smt1-1: Cycloartenol-C24-methyltransferase
- SBEIIb: expression diminished during grain filling at high temperatures
- NAS1: NA synthase gene 1
- SCP40: Serine carboxypesidase
- HRGP: Hydroxyproline-rich glycoprotein family protein-UniPret ID
- YSL2: yellow stripe 1-like
- RALF24: Rapid ALkalinization Factor
- SuSy5 (SUS6): Sucrose synthase 5
- IDEF1: IDE-binding factor 2
- PSRR-L (PHR2): Phosphate starvation response regulator
- FBL60: Leucine rich repeat
- MADS1: Also called LHS1
- Hydrolase: Iron/ascorbate oxidoreductases
- Retrotransposon: Sulfotransferase
- beta-fructofuranosidase (NIN1): Neutral/alkaline invertase 1 Assigned as NA-INV1 by Nemeth D and Hanumappa M (10/21/2010)
- FBK21: F-box domain and kelch repeat containing protein
- taxane 10-beta-hydroxylase: Glutamate synthase cytochrome P450 domain containing protein
- EF-1-d1 (Os07g0614500): EF-1B beta 1, EF-1-beta
- DPE2: Also called ALK
- SIP2 (ARD1): 1,2-dihydroxy-3-keto-5-methylthiopentene dioxygenase 1 Ethylene induced
- SGT1: Responds to salicylic acid in chemically induced biotic response
- VP1: Interaction with Wsi18 and Lea3 by orthology to H vulgare ABA-related Seed dormancy Interaction with Wsi18 and Lea3 by orthology to H vulgare
- RCD1-L: Also given LOC_Os07g37790 and LOC_Os03g57130
- OsPRP1: Proline rich protein
- Amy2A: ABA-repressible and GA-inducible
- IRO2: basic/helix-loop-helix 56
- SPP2: sucrose-phosphatase 2
- MADS 8 (MADS8): Also called MADS 24
- SUS2: Sucrose synthase 2
- MADS17: Also called NMADS3 and RMADS213
- C3H1 (Os01g0174600): Zinc finger CCCH domain-containing protein Glutaredoxin-related
- APL2 (AGPL2): ADP-glucose Pyrophosphorylase large subunit 2, binding only happens with APS2b SSP genes examined was significantly suppressed in KD-RISBZ1/KD-RPBF expression diminished during grain filling at high temperatures
- MADS 22 (MADS22): Also called RMD1
- ISA1: expression diminished during grain filling at high temperatures
- PHOH: Also called ALK
- SUS3: Sucrose synthase 3
- APS2a (AGPS2): Also called AGPS2, ADP-glucose Pyrophosphorylase small subunit 2; SSP genes examined was significantly suppressed in KD-RISBZ1/KD-RPBF has two different transcripts= a:in leaf, b:in endosperm; binding with APL2 and Down regulation by RISBZ1 only happens with APS2b, binding with APL1 only happens with APS2a expression diminished during grain filling at high temperatures
- RB: seed coat color, endosperm color
- MADS 15 (MADS15): Also called RAP1A
- phosphomannomutase: Soluble epoxide hydrolase
- DAD1: Defender against cell death 1
- IDI4: asparate aminotransferase
- RPBF (DOF3): Functionaly redundant and compensatory expression between RISBZI and RPBF except for OsLKR/SDH double KD mutant (KD-RISBZ1/KD-RPBF) caused most expression change
- PPR bZIP: Symbol assigned by Nemeth D and Hanumappa M (08/19/2010)
- TyrK: SAM dependent carboxyl methyltransferase
- APS1 (AGPS1): ADP-glucose Pyrophosphorylase small subunit 1 expression diminished during grain filling at high temperatures
- RACK1A: Also called GPB-LR/ RWD
- APT1: Adenine phosphoribosyltransferase 1
- HOX6: Cooper et al. 2003 called this leucine zipper and misnamed HOX 22 as HOX 6 (22834)
- TLR31 (Os02g0774100): Translational repressor MPT5/PUF4
- LOC_Os10g30450: Unknown-UniProt ID
- RISBZ1: Functionaly redundant and compensatory expression between RISBZI and RPBF. Double Knock-Down mutant (KD-RISBZ1/KD-RPBF) caused most expression change in OsLKR/SDH
- bip110: Putative ubiquitin-specific protease 23, BRI1-KD interacting protein 110
- Flavin containing monooxygenase 3-like: Serine/threonine protein kinase
- Ghd7: yield potential
- Wsi18 (LEA14): Interaction with TRAB1 and VP1 by orthology to H vulgare ABA and GA induced water stress + cold stress member of the group 3 Lea family Wsi18 promoter is active in the whole grain
- Wx1 (WAXY): 30% less pre-mRNA in du1 mutant line Granule-bound starch synthase expression diminished during grain filling at high temperatures
- GPT-A: Assigned as GPT-A by Nemeth D and Hanumappa M (10/21/2010)
- MADS 14 (MADS14): Also called AGL10, RAP1B
- Serine protease: Os04g0542900,
- PROLM 24: 16 kDa Prolamin
- APRL3: Disulfide Isomerase
- LOC_Os02g08530: Protein Kinase-UniProt ID
- DU1: dull endosperm-1
- PIP5K: Putative phosphatidylinositol-4-phosphate 5-kinase
- REB (RISBZ2): Symbol assigned by Nemeth D and Hanumappa M (08/19/2010)
- Lea3 (LEA19): Interaction with TRAB1 and VP1 by orthology to H vulgare ABA related